Pathway figure: Mycorrhizal symbiosis between Coprinellus disseminatus and Cremastra appendiculata, insights from gene expression
Paper: Mycorrhizal symbiosis between Coprinellus disseminatus and Cremastra appendiculata, insights from gene expression. Lei Huang, et al. Sci Rep. 2026;16(NA). PMC12852867, F8
Possible Homo sapiens genes, matched automatically to the figure's text: EBF2, EBF1, BIN2

Caption: The gene expression in the pathway of plant hormone signal transduction26
